(4Z,7Z,10Z,13Z,16Z,19Z)-docosahexaenoyl-CoA + O2 = (2E,4Z,7Z,10Z,13Z,16Z,19Z)-docosaheptaenoyl-CoA + H2O2
Rhea reaction RHEA:84211

Left side:
- (4Z,7Z,10Z,13Z,16Z,19Z)-docosahexaenoyl-CoA [(4Z,7Z,10Z,13Z,16Z,19Z)-docosahexaenoyl-CoA(4−)]: CHEBI:74298; formula C43H62N7O17P3S, charge -4; SMILES CC/C=C\C/C=C\C/C=C\C/C=C\C/C=C\C/C=C\CCC(=O)SCCNC(=O)CCNC(=O)[C@H](O)C(C)(C)COP(=O)([O-])OP(=O)([O-])OC[C@H]1O[C@@H](n2cnc3c(N)ncnc32)[C@H](O)[C@@H]1OP(=O)([O-])[O-]
- O2 [dioxygen]: CHEBI:15379; formula O2, charge 0; SMILES O=O
Right side:
- (2E,4Z,7Z,10Z,13Z,16Z,19Z)-docosaheptaenoyl-CoA [(2E,4Z,7Z,10Z,13Z,16Z,19Z)-docosaheptaenoyl-CoA(4−)]: CHEBI:77559; formula C43H60N7O17P3S, charge -4; SMILES CC/C=C\C/C=C\C/C=C\C/C=C\C/C=C\C/C=C\C=C\C(=O)SCCNC(=O)CCNC(=O)[C@H](O)C(C)(C)COP(=O)([O-])OP(=O)([O-])OC[C@H]1O[C@@H](n2cnc3c(N)ncnc32)[C@H](O)[C@@H]1OP(=O)([O-])[O-]
- H2O2 [hydrogen peroxide]: CHEBI:16240; formula H2O2, charge 0; SMILES OO
Reaction SMILES (left to right): CC/C=C\C/C=C\C/C=C\C/C=C\C/C=C\C/C=C\CCC(=O)SCCNC(=O)CCNC(=O)[C@H](O)C(C)(C)COP(=O)([O-])OP(=O)([O-])OC[C@H]1O[C@@H](N2C=NC3=C2N=CN=C3N)[C@H](O)[C@@H]1OP(=O)([O-])[O-].O=O>>CC/C=C\C/C=C\C/C=C\C/C=C\C/C=C\C/C=C\C=C\C(=O)SCCNC(=O)CCNC(=O)[C@H](O)C(C)(C)COP(=O)([O-])OP(=O)([O-])OC[C@H]1O[C@@H](N2C=NC3=C2N=CN=C3N)[C@H](O)[C@@H]1OP(=O)([O-])[O-].[H]OO[H]
Status: preliminary, chemically balanced.
Comment: Inferred from experimental evidence in parent RHEA:78851.
Specific form of: a long-chain 2,3-saturated fatty acyl-CoA + O2 = a long-chain (2E)-enoyl-CoA + H2O2 (RHEA:78851)

Enzymes curated in Swiss-Prot (7 proteins, 7 organisms):
- Bos taurus (Bovine): ACOX1, Peroxisomal acyl-coenzyme A oxidase 1 (Q3SZP5; physiological direction left-to-right; by similarity)
- Cavia porcellus (Guinea pig): ACOX1, Peroxisomal acyl-coenzyme A oxidase 1 (Q9Z1N0; physiological direction left-to-right; by similarity)
- Homo sapiens (Human): ACOX1, Peroxisomal acyl-coenzyme A oxidase 1 (Q15067; physiological direction left-to-right; curator inference; PMID:17458872)
- Mus musculus (Mouse): Acox1, Peroxisomal acyl-coenzyme A oxidase 1 (Q9R0H0; physiological direction left-to-right; by similarity)
- Phascolarctos cinereus (Koala): ACOX1, Peroxisomal acyl-coenzyme A oxidase 1 (Q8HYL8; physiological direction left-to-right; by similarity)
- Pongo abelii (Sumatran orangutan) (Pongo pygmaeus abelii): ACOX1, Peroxisomal acyl-coenzyme A oxidase 1 (Q5RC19; physiological direction left-to-right; by similarity)
- Rattus norvegicus (Rat): Acox1, Peroxisomal acyl-coenzyme A oxidase 1 (P07872; physiological direction left-to-right; by similarity)

Literature: PMID:35951481, PMID:2140517
